MNXR153154: CDP-Diacylglycerol pyrophostatase (n-C18:0)

Reaction: CMP (MNXM1103302) + 3-(Phosphonooxy)-1,2-propanediyl dioctadecanoate (MNXM737489) = CDP-1,2-dioctadecanoylglycerol (MNXM736453) + H2O (WATER)
Mass and charge balanced.
Compounds:
- CMP (MNXM1103302; chebi:60377), C9H12N3O8P, charge -2, SMILES NC1=NC(=O)N([C@@H]2O[C@H](COP(=O)([O-])[O-])[C@@H](O)[C@H]2O)C=C1
- 3-(Phosphonooxy)-1,2-propanediyl dioctadecanoate (MNXM737489; chebi:176709), C39H77O8P, charge 0, SMILES CCCCCCCCCCCCCCCCCC(=O)OCC(COP(=O)(O)O)OC(=O)CCCCCCCCCCCCCCCCC
- CDP-1,2-dioctadecanoylglycerol (MNXM736453; biggM:cdpdodecg), C48H87N3O15P2, charge -2, SMILES CCCCCCCCCCCCCCCCCC(=O)OCC(COP(=O)([O-])OP(=O)([O-])OCC1OC(N2C=CC(N)=NC2=O)C(O)C1O)OC(=O)CCCCCCCCCCCCCCCCC
- H2O (WATER; mnx:WATER), H2O, charge 0, SMILES [H]O[H]
EC numbers: 3.6.1.26 (CDP-diacylglycerol diphosphatase)

The same reaction in each source database:
- BiGG CDAPPA180 (CDP-Diacylglycerol pyrophostatase (n-C18:0)): CMP C9H12N3O8P + 2 H+ + 1,2-dioctadecanoyl-sn-glycerol 3-phosphate = CDP-1,2-dioctadecanoylglycerol + H2O H2O
- VMH CDAPPA180: Water + CDP-1,2-dioctadecanoylglycerol => 2 h + CMP + 1,2-dioctadecanoyl-sn-glycerol 3-phosphate
